Relations of Homo sapiens PTPN9 in Comparative Toxicogenomics Database, through Pathway Commons
Pathway Commons computed the links between genes from records about chemicals. Many just mean that two genes share a chemical or a treatment in the cited papers.

PTPN9 has its expression controlled by TP53 [PMID 19363521].
PTPN9 is affected by 5-aza-2'-deoxycytidine [PMID 19363521]; Arsenic [PMID 21291286, 25304211]; CGP 52608 [PMID 28238834]; N-methyl-4-phenylpyridinium; Schiff base [PMID 22864521]; U0126 [PMID 12710931]; anthranilic acid [PMID 22864521]; atrazine [PMID 22378314]; caffeine [PMID 35688186]; cyclosporin A [PMID 20106945]; doxorubicin [PMID 29803840]; erlotinib hydrochloride [PMID 23894143]; folic acid [PMID 21867686, 25629700]; ivermectin [PMID 32959892]; maneb [PMID 23611293]; methylmercury chloride [PMID 28001369]; panobinostat [PMID 26733615]; perfluorononanoic acid [PMID 32588087]; pesticide [PMID 28396702]; sodium arsenite [PMID 25199682]; sunitinib [PMID 31533062]; valproic acid [PMID 19136453, 20546886, 25979313, 29154799].
PTPN9 is in a complex with RORA.